A drug

Properties:
  Formula: C6382H9924N1702O2005S46
  Exact mass: 143959.4067
  Mol weight: 144048.36
  Type: Peptide Monoclonal antibody
  Sequence: (Heavy chain) QVQLVQSGAE VKKPGASVKV SCKASGYTFT SYYMHWVRQA PGQGLEWMGI INPSGGSTSY AQKFQGRVTM TRDTSTSTVY MELSSLRSED TAVYYCARAV RNRFRFDYWG QGTLVTVSSA STKGPSVFPL APSSKSTSGG TAALGCLVKD YFPEPVTVSW NSGALTSGVH TFPAVLQSSG LYSLSSVVTV PSSSLGTQTY ICNVNHKPSN TKVDKKVEPK SCDKTHTCPP CPAPELLGGP SVFLFPPKPK DTLMISRTPE VTCVVVDVSH EDPEVKFNWY VDGVEVHNAK TKPREEQYNS TYRVVSVLTV LHQDWLNGKE YKCKVSNKAL PAPIEKTISK AKGQPREPQV YTLPPSRDEL TKNQVSLTCL VKGFYPSDIA VEWESNGQPE NNYKTTPPVL DSDGSFFLYS KLTVDKSRWQ QGNVFSCSVM HEALHNHYTQ KSLSLSPGK (Light chain) QSALTQPASV SGSPGQSITI SCTGTSSDVG SYNLVSWYQQ HPGKAPKLMI YEVSKRPSGV SNRFSGSKSG NTASLTISGL QAEDEADYYC SSYAGSSTFV VFGGGTKLTV LGQPKAAPSV TLFPPSSEEL QANKATLVCL ISDFYPGAVT VAWKADSSPV KAGVETTTPS KQSNNKYAAS SYLSLTPEQW KSHRSYSCQV THEGSTVEKT VAPTECS (Disulfide bridge: H22-H96, H146-H202, H222-L216, H228-H'228, H231-H'231, H263-H323, H369-H427, H'22-H'96, H'146-H'202, H'222-L'216, H'263-H'323, H'369-H'427, L22-L90, L139-L198, L'22-L'90, L'139-L'198)

Efficacy:
  Antineoplastic

Targets:
  CCR8

Pathways of the targets:
  Cytokine-cytokine receptor interaction (hsa04060)
  Chemokine signaling pathway (hsa04062)

Name of this drug: Tagmokitug (USAN)
KEGG drug D13088

Classification:
  Target-based classification of drugs > Cytokines and receptors > Cytokine receptors > Chemokine receptors > CCR8

Cross-references:
  CAS: 3024486-14-1
  PubChem: 508750758
